GABRQ: pathway-derived functional interactions
Reactome functional interaction network. Organism: Homo sapiens.

GABRQ is functionally linked, without direction, to [same complex, shared input] ERBB4, NPTN, NRG2.
GABRQ is functionally linked, without direction, to [same complex] ARHGEF9, GABRA1, GABRA2, GABRA3, GABRA4, GABRA5, GABRA6, GABRB1, GABRB2, GABRB3, GABRG2, GABRG3.